p-Aminohippuric Acid
Homo sapiens, Comparative Toxicogenomics Database, MeSH D010130

Interactions in context:
- ABCA8 protein affects the transport of p-Aminohippuric Acid (PMID 12379217)
- SLC17A3 gene SNP affects the transport of p-Aminohippuric Acid (PMID 21282933)
- aristolochic acid I promotes the reaction [SLC22A11 results in increased export of p-Aminohippuric Acid] (PMID 19643159)
- estrone sulfate promotes the reaction [SLC22A11 results in increased export of p-Aminohippuric Acid] (PMID 19643159)
- p-Aminohippuric Acid promotes the reaction [SLC22A11 protein results in increased import of 6-carboxyfluorescein] (PMID 20639259)
- p-Aminohippuric Acid promotes the reaction [SLC22A11 protein results in increased import of estrone sulfate] (PMID 20639259)
- p-Aminohippuric Acid promotes the reaction [SLC22A11 protein results in increased import of perfluorooctanoic acid] (PMID 20639259)
- SLC22A11 results in increased export of p-Aminohippuric Acid (PMID 19643159)
- p-Aminohippuric Acid inhibits the reaction [SLC22A2 protein results in increased uptake of Cimetidine] (PMID 15496291)
- 5,7-dihydroxy-6-methoxy-2-phenylchromen-4-one inhibits the reaction [SLC22A6 protein results in increased uptake of p-Aminohippuric Acid] (PMID 32305507)
- 9-((2-phosphonylmethoxy)ethyl)guanine analog inhibits the reaction [SLC22A6 protein results in increased uptake of p-Aminohippuric Acid] (PMID 23856525)
- adefovir inhibits the reaction [SLC22A6 protein results in increased uptake of p-Aminohippuric Acid] (PMID 23856525)
- Amitriptyline inhibits the reaction [SLC22A6 protein results in increased uptake of p-Aminohippuric Acid] (PMID 21561794)
- aristolochic acid I inhibits the reaction [SLC22A6 results in increased uptake of p-Aminohippuric Acid] (PMID 19643159)
- aristolochic acid I promotes the reaction [SLC22A6 results in increased export of p-Aminohippuric Acid] (PMID 19643159)
- bisphenol A promotes the reaction [SLC22A6 protein results in increased uptake of p-Aminohippuric Acid] (PMID 27989701)
- bisphenol F promotes the reaction [SLC22A6 protein results in increased uptake of p-Aminohippuric Acid] (PMID 27989701)
- bisphenol S inhibits the reaction [SLC22A6 protein results in increased uptake of p-Aminohippuric Acid] (PMID 27989701)
- Cefaclor inhibits the reaction [SLC22A6 protein results in increased uptake of p-Aminohippuric Acid] (PMID 16098483)
- Cefdinir inhibits the reaction [SLC22A6 protein results in increased uptake of p-Aminohippuric Acid] (PMID 16098483)
- cefoselis inhibits the reaction [SLC22A6 protein results in increased uptake of p-Aminohippuric Acid] (PMID 16098483)
- Cefotiam inhibits the reaction [SLC22A6 protein results in increased uptake of p-Aminohippuric Acid] (PMID 16098483)
- Ceftibuten inhibits the reaction [SLC22A6 protein results in increased uptake of p-Aminohippuric Acid] (PMID 16098483)
- Ceftizoxime inhibits the reaction [SLC22A6 protein results in increased uptake of p-Aminohippuric Acid] (PMID 16098483)
- Cephaloridine inhibits the reaction [SLC22A6 protein results in increased uptake of p-Aminohippuric Acid] (PMID 16098483)
- Chlorides promotes the reaction [SLC22A6 protein results in increased uptake of p-Aminohippuric Acid] (PMID 17353191)
- chlorpyrifos-methyl inhibits the reaction [SLC22A6 protein results in increased uptake of p-Aminohippuric Acid] (PMID 21561794)
- Cimetidine inhibits the reaction [SLC22A6 protein affects the transport of p-Aminohippuric Acid] (PMID 15496291)
- cyazofamid inhibits the reaction [SLC22A6 protein results in increased uptake of p-Aminohippuric Acid] (PMID 32003934)
- Diazepam inhibits the reaction [SLC22A6 protein results in increased uptake of p-Aminohippuric Acid] (PMID 21561794)
- Fenitrothion inhibits the reaction [SLC22A6 protein results in increased uptake of p-Aminohippuric Acid] (PMID 21561794)
- Fluorescein inhibits the reaction [SLC22A6 protein results in increased uptake of p-Aminohippuric Acid] (PMID 11602689)
- Glutarates promotes the reaction [SLC22A6 protein results in increased uptake of p-Aminohippuric Acid] (PMID 12472777)
- glutaric acid promotes the reaction [SLC22A6 results in increased export of p-Aminohippuric Acid] (PMID 19643159)
- Malathion inhibits the reaction [SLC22A6 protein results in increased uptake of p-Aminohippuric Acid] (PMID 21561794)
- Mianserin inhibits the reaction [SLC22A6 protein results in increased uptake of p-Aminohippuric Acid] (PMID 21561794)
- p-Aminohippuric Acid inhibits the reaction [SLC22A6 protein results in increased susceptibility to [mercuric oxide co-treated with Acetylcysteine]] (PMID 12606766)
- p-Aminohippuric Acid inhibits the reaction [SLC22A6 protein results in increased transport of 2-amino-3-(2-amino-2-carboxyethylsulfanyl-mercuricsulfanyl)-propionic acid] (PMID 15200431)
- p-Aminohippuric Acid inhibits the reaction [SLC22A6 protein results in increased transport of 2-amino-3-(2-amino-2-carboxyethylsulfanyl-mercuricsulfanyl)-propionic acid analog] (PMID 15284288)
- p-Aminohippuric Acid inhibits the reaction [SLC22A6 protein results in increased uptake of 2,4-Dichlorophenoxyacetic Acid] (PMID 17255469)
- p-Aminohippuric Acid inhibits the reaction [SLC22A6 protein results in increased uptake of Cimetidine] (PMID 15496291)
- p-Aminohippuric Acid inhibits the reaction [SLC22A6 protein results in increased uptake of Uric Acid] (PMID 12472777)
- Penicillin G inhibits the reaction [SLC22A6 protein results in increased uptake of p-Aminohippuric Acid] (PMID 11602689)
- Probenecid inhibits the reaction [SLC22A6 protein results in increased import of p-Aminohippuric Acid] (PMID 28629854)
- Probenecid inhibits the reaction [SLC22A6 protein results in increased uptake of p-Aminohippuric Acid] (PMID 11602689, 21561794, 27989701)
- quercetin 3'-sulfate inhibits the reaction [SLC22A6 protein results in increased uptake of p-Aminohippuric Acid] (PMID 21244849)
- Quercetin inhibits the reaction [SLC22A6 protein results in increased uptake of p-Aminohippuric Acid] (PMID 19605544)
- Resveratrol inhibits the reaction [SLC22A6 protein results in increased uptake of p-Aminohippuric Acid] (PMID 27377006)
- rhein inhibits the reaction [SLC22A6 protein results in increased uptake of p-Aminohippuric Acid] (PMID 28890383)
- rhein metabolite inhibits the reaction [SLC22A6 protein results in increased uptake of p-Aminohippuric Acid] (PMID 28890383)
- SLC22A6 protein affects the transport of p-Aminohippuric Acid (PMID 15496291)
- SLC22A6 protein results in increased import of p-Aminohippuric Acid (PMID 28629854)
- SLC22A6 protein results in increased secretion of p-Aminohippuric Acid (PMID 11602689)
- SLC22A6 protein results in increased uptake of p-Aminohippuric Acid (PMID 11602689, 12472777, 16098483)
- SLC22A6 results in increased export of p-Aminohippuric Acid (PMID 19643159)
- SLC22A6 results in increased uptake of p-Aminohippuric Acid (PMID 19643159)
- [Succinic Acid results in increased activity of SLC22A6 protein] which results in increased uptake of p-Aminohippuric Acid (PMID 36958672)
- Sulfobromophthalein inhibits the reaction [SLC22A6 protein results in increased uptake of p-Aminohippuric Acid] (PMID 11602689)
- Taurocholic Acid inhibits the reaction [SLC22A6 protein results in increased uptake of p-Aminohippuric Acid] (PMID 11602689)
- Tenofovir inhibits the reaction [SLC22A6 protein results in increased uptake of p-Aminohippuric Acid] (PMID 23856525)
- Tobacco Smoke Pollution inhibits the reaction [SLC22A6 protein results in increased import of p-Aminohippuric Acid] (PMID 28629854)
- Triazolam inhibits the reaction [SLC22A6 protein results in increased uptake of p-Aminohippuric Acid] (PMID 21561794)
- Unithiol inhibits the reaction [SLC22A6 protein results in increased uptake of p-Aminohippuric Acid] (PMID 11602689)
- Unithiol metabolite inhibits the reaction [SLC22A6 protein results in increased uptake of p-Aminohippuric Acid] (PMID 11602689)
- Unithiol metabolite promotes the reaction [SLC22A6 protein results in increased secretion of p-Aminohippuric Acid] (PMID 11602689)
- Unithiol promotes the reaction [SLC22A6 protein results in increased secretion of p-Aminohippuric Acid] (PMID 11602689)
- SLC22A7 protein results in increased uptake of p-Aminohippuric Acid (PMID 15901346, 21256917)
- aristolochic acid I promotes the reaction [SLC22A8 results in increased export of p-Aminohippuric Acid] (PMID 19643159)
- estrone sulfate promotes the reaction [SLC22A8 results in increased export of p-Aminohippuric Acid] (PMID 19643159)
- SLC22A8 protein affects the transport of p-Aminohippuric Acid (PMID 11306713)
- SLC22A8 protein results in increased uptake of p-Aminohippuric Acid (PMID 16098483, 33007874)
- SLC22A8 results in increased export of p-Aminohippuric Acid (PMID 19643159)
- [Succinic Acid results in increased activity of SLC22A8 protein] which results in increased uptake of p-Aminohippuric Acid (PMID 36958672)

Effects on cell and tissue processes:
- p-Aminohippuric Acid affects export from cell, in Kidney Tubules, Proximal (PMID 36958672)
- [p-Aminohippuric Acid affects export from cell] which results in decreased export of diglycolic acid, in Kidney Tubules, Proximal (PMID 36958672)
- p-Aminohippuric Acid affects import into cell, in MDA-MB-231 Cells (PMID 38101600)
- p-Aminohippuric Acid affects import into cell, in Neuroglia, Cell Line, Tumor (PMID 38101600)
- [p-Aminohippuric Acid affects import into cell] which results in decreased uptake of Probenecid analog, in MDA-MB-231 Cells (PMID 38101600)
- [p-Aminohippuric Acid affects import into cell] which results in increased uptake of Probenecid analog, in Neuroglia, Cell Line, Tumor (PMID 38101600)
- p-Aminohippuric Acid affects organic anion transport, in Caco-2 Cells (PMID 28552774)
